Tiapamil Hydrochloride
Homo sapiens, Comparative Toxicogenomics Database, MeSH D013976

Tiapamil Hydrochloride binds to protein:
- ACHE, BCHE (PMID 16193528)

Interactions in context:
- Tiapamil Hydrochloride inhibits the reaction [Dichlorvos results in decreased activity of ACHE protein] (PMID 16036766, 16193528)
- Tiapamil Hydrochloride inhibits the reaction [Paraoxon results in decreased activity of ACHE protein] (PMID 16193528)
- Tiapamil Hydrochloride inhibits the reaction [Dichlorvos results in decreased activity of BCHE protein] (PMID 16036766, 16193528)
- Tiapamil Hydrochloride inhibits the reaction [Paraoxon results in decreased activity of BCHE protein] (PMID 16193528)

Effects on cell and tissue processes:
- Tiapamil Hydrochloride results in decreased regulation of heart rate, in Heart (PMID 3653222)
